Reaction: S-Adenosyl-L-homocysteine + Erythromycin <-> S-Adenosyl-L-methionine + Erythromycin C (SABIO-RK)